5 reactions in ModelSEED biochemistry, ordered through shared intermediates.

1. CMP-3-deoxy-D-manno-oct-2-ulosonate:lipid IVA 3-deoxy-D-manno-oct-2-ulosonate transferase (rxn03182): CMP-KDO + Lipid IV(A) => CMP + H+ + KDO-lipid IV(A). EC 2.4.99.12
2. CMP-3-deoxy-D-manno-oct-2-ulosonate:(KDO)-lipid IVA 3-deoxy-D-manno-oct-2-ulosonate transferase (rxn03439): CMP-KDO + KDO-lipid IV(A) => CMP + H+ + kdo2-lipid iva. EC 2.4.99.13
3. CMP-3-deoxy-D-manno-oct-2-ulosonate:(KDO)2-lipid IVA 3-deoxy-D-manno-oct-2-ulosonate transferase [(2->8) glycosidic bond-forming] (rxn16607): CMP-KDO + kdo2-lipid iva => CMP + H+ + alpha-Kdo-(2->8)-alpha-Kdo-(2->4)-alpha-Kdo-(2->6)-lipid IVA. EC 2.4.99.14
4. CMP-3-deoxy-D-manno-oct-2-ulosonate:(KDO)3-lipid IVA 3-deoxy-D-manno-oct-2-ulosonate transferase [(2->4) glycosidic bond-forming] (rxn16608): CMP-KDO + alpha-Kdo-(2->8)-alpha-Kdo-(2->4)-alpha-Kdo-(2->6)-lipid IVA => CMP + H+ + alpha-Kdo-(2->8)-[alpha-Kdo-(2->4)]-alpha-Kdo-(2->4)-alpha-Kdo-(2->6)-lipid IVA. EC 2.4.99.15
5. (KDO)3-lipid IVA (2->4) 3-deoxy-D-manno-octulosonic acid transferase (rxn21638): CMP-KDO + kdo2-lipid iva => CMP + H+ + alpha-Kdo-(2->4)-alpha-Kdo-(2->4)-alpha-Kdo-(2->6)-lipid IVA. EC 2.4.99.15

Name of this MetaCyc pathway: Kdo transfer to lipid IVA III (Chlamydia)
Classes: Kdo Transfer to Lipid IVA; Lipopolysaccharide Biosynthesis; Cell Structure Biosynthesis
Contains: Kdo transfer to lipid IVA I